Type: chemical
Organism: Homo sapiens

Targets:
- [this chemical] down-regulates CXCL1 by chemical inhibition. PMID 16885213
- [this chemical] down-regulates SMO by chemical inhibition. PMID 12414725, Other, PMID 12202832

Regulator: Cyclopamine
Identifier: CHEBI:4021